methylglyoxal degradation VII (MetaCyc pathway; reactions matched in BKMS-react)

- aminobutyraldehyde dehydrogenase (EC 1.2.1.19) [Homo sapiens ALDH1A1, ALDH9A1, ALDH2; Mus musculus Aldh1a1, Aldh9a1, Aldh2; Escherichia coli K-12 patD, puuC; Arabidopsis thaliana ALDH10A8, ALDH10A9]; lactaldehyde dehydrogenase (EC 1.2.1.22) [Escherichia coli K-12 aldA]; 2-oxoaldehyde dehydrogenase (NAD+) (EC 1.2.1.23); aldehyde dehydrogenase (NAD+) (EC 1.2.1.3) [Homo sapiens ALDH1A1, ALDH1B1, ALDH3A2, ALDH3B2, ALDH7A1, ALDH9A1, ALDH2; Mus musculus Aldh1a1, Aldh1a7, Aldh1b1, Aldh3a2, Aldh3b2, Aldh3b3, Aldh7a1, Aldh9a1, Aldh2; Saccharomyces cerevisiae S288C ALD2, ALD3, HFD1; Arabidopsis thaliana ALDH22A1, ALDH2B4, ALDH2B7, ALDH2C4, ALDH3F1, ALDH3H1, ALDH3I1, ALDH7B4; Bacillus subtilis subsp. subtilis str. 168 ywdH, aldX, dhaS, aldY]; formaldehyde dehydrogenase (EC 1.2.1.46) [Homo sapiens ALDH9A1, ALDH2; Mus musculus Aldh9a1, Aldh2; Bacillus subtilis subsp. subtilis str. 168 yycR]; betaine-aldehyde dehydrogenase (EC 1.2.1.8) [Homo sapiens ALDH7A1; Mus musculus Aldh7a1; Escherichia coli K-12 betA, betB; Arabidopsis thaliana ALDH10A8, ALDH10A9; Bacillus subtilis subsp. subtilis str. 168 gbsA]: methylglyoxal + NAD+ + H2O = pyruvate + NADH
   note: natural substrates
   ids: KEGG R00203; MetaCyc METHYL-GLYOXAL-DEHYDROG-RXN; SABIO-RK 520; BRENDA BS189163
Gene names in square brackets are Swiss-Prot proteins with that EC number.